Gfod1: innate immunity interactions
Curated in InnateDB. Organism: Mus musculus.

Gfod1 interacts with Tal1 (physical association; Gfod1 dna). chromatin immunoprecipitation assay, hematopoietic progenitor cell, hematopoietic cell line, PMID 19346495